Reaction: fluoride (MNXM1092965) + trans-4-carboxymethylenebut-2-en-4-olide (MNXM732408) = (+)-5-fluoromuconolactone (MNXM5339)
Mass and charge balanced.
Compounds:
- fluoride (MNXM1092965; chebi:17051), F, charge -1, SMILES [F-]
- trans-4-carboxymethylenebut-2-en-4-olide (MNXM732408; chebi:38107), C6H4O4, charge 0, SMILES O=C(O)/C=C1/C=CC(=O)O1
- (+)-5-fluoromuconolactone (MNXM5339; metacycM:CPD-10883), C6H4FO4, charge -1, SMILES O=C1C=C[C@H]([C@@H](F)C(=O)[O-])O1

The same reaction in each source database:
- MetaCyc: H+ + cis-dienelactone + fluoride = (+)-5-fluoromuconolactone
- ModelSEED: H+ + F- + 4-Carboxymethylenebut-2-en-4-olide = 5-Fluoromuconolactone

Names: RXN-10124.c
EC numbers: 5.5.1; 5.5.1.-
Source identifiers: MetaCyc RXN-10124, ModelSEED rxn20872
MetaNetX MNXR116339
